Equation: a ganglioside GM3 (d18:1(4E)) + UDP-N-acetyl-alpha-D-galactosamine = a ganglioside GM2 (d18:1(4E)) + UDP + H(+)
Participants:
- a ganglioside GM3 (d18:1(4E)) [α-N-acetylneuraminosyl-(2→3)-β-D-galactosyl-(1→4)-β-D-glucosyl-(1↔1')-N-acylsphingosine(1−)]: CHEBI:60065; formula C42H72N2O21R, charge -1; SMILES *C(=O)N[C@@H](CO[C@@H]1O[C@H](CO)[C@@H](O[C@@H]2O[C@H](CO)[C@H](O)[C@H](O[C@]3(C(=O)[O-])C[C@H](O)[C@@H](NC(C)=O)[C@H]([C@H](O)[C@H](O)CO)O3)[C@H]2O)[C@H](O)[C@H]1O)[C@H](O)/C=C/CCCCCCCCCCCCC
- UDP-N-acetyl-alpha-D-galactosamine [UDP-N-acetyl-α-D-galactosamine(2−)]: CHEBI:67138; formula C17H25N3O17P2, charge -2; SMILES CC(=O)N[C@H]1[C@@H](OP(=O)([O-])OP(=O)([O-])OC[C@H]2O[C@@H](n3ccc(=O)[nH]c3=O)[C@H](O)[C@@H]2O)O[C@H](CO)[C@H](O)[C@@H]1O
- a ganglioside GM2 (d18:1(4E)) [β-D-GalNAc-(1→4)-[α-Neu5Ac-(2→3)]-β-D-Gal-(1→4)-β-D-Glc-(1↔1')-Cer(1−)]: CHEBI:71502; formula C50H85N3O26R, charge -1; SMILES *C(=O)N[C@@H](CO[C@@H]1O[C@H](CO)[C@@H](O[C@@H]2O[C@H](CO)[C@H](O[C@@H]3O[C@H](CO)[C@H](O)[C@H](O)[C@H]3NC(C)=O)[C@H](O[C@]3(C(=O)[O-])C[C@H](O)[C@@H](NC(C)=O)[C@H]([C@H](O)[C@H](O)CO)O3)[C@H]2O)[C@H](O)[C@H]1O)[C@H](O)/C=C/CCCCCCCCCCCCC
- UDP [UDP(3−)]: CHEBI:58223; formula C9H11N2O12P2, charge -3; SMILES O=c1ccn([C@@H]2O[C@H](COP(=O)([O-])OP(=O)([O-])[O-])[C@@H](O)[C@H]2O)c(=O)[nH]1
- H(+) [hydron]: CHEBI:15378; formula H, charge 1; SMILES [H+]
Reaction SMILES (left to right): *C(=O)N[C@@H](CO[C@@H]1O[C@H](CO)[C@@H](O[C@@H]2O[C@H](CO)[C@H](O)[C@H](O[C@]3(C(=O)[O-])C[C@H](O)[C@@H](NC(C)=O)[C@H]([C@H](O)[C@H](O)CO)O3)[C@H]2O)[C@H](O)[C@H]1O)[C@H](O)/C=C/CCCCCCCCCCCCC.CC(=O)N[C@H]1[C@@H](OP(=O)([O-])OP(=O)([O-])OC[C@H]2O[C@@H](N3C=CC(=O)NC3=O)[C@H](O)[C@@H]2O)O[C@H](CO)[C@H](O)[C@@H]1O>>*C(=O)N[C@@H](CO[C@@H]1O[C@H](CO)[C@@H](O[C@@H]2O[C@H](CO)[C@H](O[C@@H]3O[C@H](CO)[C@H](O)[C@H](O)[C@H]3NC(C)=O)[C@H](O[C@]3(C(=O)[O-])C[C@H](O)[C@@H](NC(C)=O)[C@H]([C@H](O)[C@H](O)CO)O3)[C@H]2O)[C@H](O)[C@H]1O)[C@H](O)/C=C/CCCCCCCCCCCCC.O=C1C=CN([C@@H]2O[C@H](COP(=O)([O-])OP(=O)([O-])[O-])[C@@H](O)[C@H]2O)C(=O)N1.[H+]
Status: approved, chemically balanced.
Specific form of: a ganglioside GM3 + UDP-N-acetyl-alpha-D-galactosamine = a ganglioside GM2 + UDP + H(+) (RHEA:43268)

Enzymes curated in Swiss-Prot (3 proteins, 3 organisms):
- Homo sapiens (Human): B4GALNT1 (Q00973; physiological direction left-to-right; experimental; PMID:1601877, PMID:7890749)
- Mus musculus (Mouse): B4galnt1 (Q09200; physiological direction left-to-right; experimental; PMID:8855236)
- Rattus norvegicus (Rat): B4galnt1 (Q10468; physiological direction left-to-right; experimental; PMID:3140234, PMID:7980468)

Literature: PMID:15710896, PMID:3140234, PMID:8245020, PMID:17084860, PMID:7980468, PMID:12417418, PMID:5554906, PMID:3115968

Enzyme classification: EC 2.4.1.92, (N-acetylneuraminyl)-galactosylglucosylceramide N-acetylgalactosaminyltransferase
Gene Ontology function: GO:0003947 (N-acetylneuraminyl)-galactosylglucosylceramide N-acetylgalactosaminyltransferase activity
Cross-references: MetaCyc 2.4.1.92-RXN; KEGG R04584
Rhea entry RHEA:12588.
